Pathway figure: UCB-MSC therapy is curative for IC bladder
Paper: Mesenchymal Stem Cell Therapy Alleviates Interstitial Cystitis by Activating Wnt Signaling Pathway. Miho Song, et al. Stem Cells Dev. 2015 Jul 15;24(14):1648-1657. PMC4499842, F7
Text mining of the figure suggests these Homo sapiens genes: IGF2, EGF, FGF16

Caption: Explanation of how UCB-MSC therapy is curative for IC bladder. The loss of urothelial integrity caused by multiple bladder insults (dotted arrow) leads to pathophysiological characteristic of IC patients, including epithelial denudation and the abnormal increase in inflammation, neural cells, and angiogenesis. Injecting UCB-MSCs in a paracrine manner stimulates Wnt and its downstream growth factors, including Egf, Igf1, Igf2, and Fgf16, which can boost the regenerative capability of endogenous stem cells (solid arrow). In addition, the engrafted UCB-MSCs directly differentiate into epithelial cells in the bladder tissues.
